Enzyme: aryl-alcohol oxidase
EC 1.1.3.7
Class: Oxidoreductases > Acting on the CH-OH group of donors > With oxygen as acceptor
Systematic name: aryl-alcohol:oxygen oxidoreductase
Also called: aryl alcohol oxidase; veratryl alcohol oxidase; arom. alcohol oxidase

## Reaction
  an aromatic primary alcohol + O2 = an aromatic aldehyde + H2O2

## Reactions in KEGG
  Aromatic primary alcohol + Oxygen <=> Aromatic aldehyde + Hydrogen peroxide (R01491)

## Substrates
  aromatic primary alcohol; O2

## Products
  aromatic aldehyde; H2O2

## Comment
  Oxidizes many primary alcohols containing an aromatic ring; best substrates are (2-naphthyl)methanol and 3-methoxybenzyl alcohol.

## History
  EC 1.1.3.7 created 1965

## References
  FARMER VC et al. Aromatic-alcohol-oxidase activity in the growth medium of Polystictus versicolor. Biochem J 74:257-62 (1960) PMID:13821599
